Carbonic anhydrase 13 (gene CA13, UniProt Q8N1Q1, HMDBP03258, locus 8q21.2); also called CA-XIII, Carbonate dehydratase XIII, Carbonic anhydrase XIII

Organism: Homo sapiens
EC: 4.2.1.1
General function: Involved in carbonate dehydratase activity
Specific function: Reversible hydration of carbon dioxide.
Domains: Carb_anhydrase (PF00194)

Reactions
Hydrogen carbonate = CO(2)+ Water = CO(2) (experimental data)
reaction R00132 (experimental data)

Associated metabolites
Zinc; Carbon dioxide; Water; Hydrogen carbonate; Zonisamide (PMID 19703035, 18537527, 18782051, 17762320, 17582922)

Gene Ontology
Biological process: bicarbonate transport; small molecule metabolic process; one-carbon metabolic process
Cellular component: cytosol
Function: hydro-lyase activity; carbonate dehydratase activity; carbon-oxygen lyase activity; lyase activity; zinc ion binding; transition metal ion binding; ion binding; catalytic activity; binding; metal ion binding; cation binding
Molecular function: carbonate dehydratase activity; zinc ion binding; metal ion binding
Process: one-carbon metabolic process; cellular metabolic process; metabolic process

References
PMID 14702039, PMID 15489334, PMID 18618712, PMID 14600151